Left side:
- 9-cis-retinol: CHEBI:78272; formula C20H30O, charge 0; SMILES CC1=C(/C=C/C(C)=C\C=C\C(C)=C\CO)C(C)(C)CCC1
- NADP(+) [NADP(3−)]: CHEBI:58349; formula C21H25N7O17P3, charge -3; SMILES NC(=O)c1ccc[n+]([C@@H]2O[C@H](COP(=O)([O-])OP(=O)([O-])OC[C@H]3O[C@@H](n4cnc5c(N)ncnc54)[C@H](OP(=O)([O-])[O-])[C@@H]3O)[C@@H](O)[C@H]2O)c1
Right side:
- 9-cis-retinal: CHEBI:78273; formula C20H28O, charge 0; SMILES CC1=C(/C=C/C(C)=C\C=C\C(C)=C\C=O)C(C)(C)CCC1
- NADPH [NADPH(4−)]: CHEBI:57783; formula C21H26N7O17P3, charge -4; SMILES NC(=O)C1=CN([C@@H]2O[C@H](COP(=O)([O-])OP(=O)([O-])OC[C@H]3O[C@@H](n4cnc5c(N)ncnc54)[C@H](OP(=O)([O-])[O-])[C@@H]3O)[C@@H](O)[C@H]2O)C=CC1
- H(+) [hydron]: CHEBI:15378; formula H, charge 1; SMILES [H+]
Reaction SMILES (left to right): CC1=C(/C=C/C(C)=C\C=C\C(C)=C\CO)C(C)(C)CCC1.NC(=O)C1=CC=C[N+]([C@@H]2O[C@H](COP(=O)([O-])OP(=O)([O-])OC[C@H]3O[C@@H](N4C=NC5=C4N=CN=C5N)[C@H](OP(=O)([O-])[O-])[C@@H]3O)[C@@H](O)[C@H]2O)=C1>>CC1=C(/C=C/C(C)=C\C=C\C(C)=C\C=O)C(C)(C)CCC1.NC(=O)C1=CN([C@@H]2O[C@H](COP(=O)([O-])OP(=O)([O-])OC[C@H]3O[C@@H](N4C=NC5=C4N=CN=C5N)[C@H](OP(=O)([O-])[O-])[C@@H]3O)[C@@H](O)[C@H]2O)C=CC1.[H+]
Status: approved, chemically balanced.

Enzymes curated in Swiss-Prot (20 proteins, 8 organisms):
- Homo sapiens (Human): AKR1B15, Aldo-keto reductase family 1 member B15 (C9JRZ8; experimental; PMID:26222439); AKR1B10, Aldo-keto reductase family 1 member B10 (O60218; physiological direction right-to-left; experimental; PMID:12732097, PMID:18087047); AKR1B1, Aldo-keto reductase family 1 member B1 (P15121; experimental; PMID:12732097, PMID:21329680); AKR1C3, Aldo-keto reductase family 1 member C3 (P42330; physiological direction right-to-left; experimental; PMID:21851338); RDH11, Retinol dehydrogenase 11 (Q8TC12; experimental; PMID:12036956, PMID:12226107); RDH12, Retinol dehydrogenase 12 (Q96NR8; experimental; PMID:12226107, PMID:15865448); RDH14, Retinol dehydrogenase 14 (Q9HBH5; experimental; PMID:12435598)
- Mus musculus (Mouse): Akr1b1, Aldo-keto reductase family 1 member B1 (P45376; by similarity); Rdh12, Retinol dehydrogenase 12 (Q8BYK4; by similarity); Rdh14, Retinol dehydrogenase 14 (Q9ERI6; experimental; PMID:12226107); Rdh11, Retinol dehydrogenase 11 (Q9QYF1; experimental; PMID:12807874)
- Bos taurus (Bovine): AKR1C3, Aldo-keto reductase family 1 member C3 (P05980; physiological direction right-to-left; by similarity); AKR1B1, Aldo-keto reductase family 1 member B1 (P16116; by similarity); RDH12, Retinol dehydrogenase 12 (P59837; by similarity); RDH14, Retinol dehydrogenase 14 (Q17QW3; by similarity)
- Drosophila melanogaster (Fruit fly): Ar1, Aldo-keto reductase 1B (M9PF61; by similarity)
- Oryctolagus cuniculus (Rabbit): AKR1B1, Aldo-keto reductase family 1 member B1 (P15122; by similarity)
- Pongo abelii (Sumatran orangutan) (Pongo pygmaeus abelii): AKR1C3, Aldo-keto reductase family 1 member C3 (Q5R7C9; physiological direction right-to-left; by similarity)
- Rattus norvegicus (Rat): Akr1b1, Aldo-keto reductase family 1 member B1 (P07943; by similarity)
- Sus scrofa (Pig): AKR1B1, Aldo-keto reductase family 1 member B1 (P80276; by similarity)

Literature: PMID:12732097, PMID:26222439, PMID:12435598, PMID:12226107, PMID:21851338

These participants make up RHEA:54916: 9-cis-retinol + NADP(+) = 9-cis-retinal + NADPH + H(+)
Gene Ontology function: GO:0008106 alcohol dehydrogenase (NADP+) activity
Cross-references: KEGG R08383
Specific form of: a primary alcohol + NADP(+) = an aldehyde + NADPH + H(+) (RHEA:15937)
